ACE: innate immunity interactions
Curated in InnateDB. Organism: Homo sapiens.

HIF1A interacts with ACE (transcriptional regulation; ACE dna). chromatin immunoprecipitation assays, smooth muscle cell, pulmonary artery, PMID 19592460